LY96: innate immunity interactions
Curated in InnateDB. Organism: Homo sapiens.

CIRBP physically associates with LY96 (MD2) (physical association). surface plasmon resonance array, PMID 24097189
CIRBP physically associates with LY96 (MD2) and TLR4 (physical association). surface plasmon resonance array, PMID 24097189
LY96 (MD2) physically associates with TLR4 (physical association). surface plasmon resonance array, PMID 24097189
S100A4 and S100A9 physically associate with TLR4::LY96 heterodimer (physical association). affinity technology, PMID 23667563
S100A4 physically associates with TLR4::LY96 heterodimer (physical association). affinity technology, PMID 23667563
S100A9 physically associates with TLR4::LY96 heterodimer (physical association). affinity technology, PMID 23667563